Increase, 11β-Hydroxysteroid dehydrogenase type 1 activity
Key event 2410, AOP-Wiki

Level of organisation: Molecular
Downstream events: Increase, Hepatic intracellular active glucocorticoids

Part of:
- Increased 11β-Hydroxysteroid dehydrogenase type 1 activity leading to MASLD progression via insulin resistance-associated mitochondrial dysfunction (AOP 624, as molecular initiating event)
- Increased 11β-Hydroxysteroid dehydrogenase type 1 activity leading to MASLD progression via insulin resistance-associated oxidative stress (AOP 625, as molecular initiating event)
- Increased 11β-Hydroxysteroid dehydrogenase type 1 activity leading to MASLD progression via insulin resistance-associated endoplasmic reticulum stress (AOP 626, as molecular initiating event)
- Increased 11β-Hydroxysteroid dehydrogenase type 1 activity leading to MASLD progression via lipogenesis-associated mitochondrial dysfunction (AOP 627, as molecular initiating event)
- Increased 11β-Hydroxysteroid dehydrogenase type 1 activity leading to MASLD progression via lipogenesis-associated oxidative stress (AOP 628, as molecular initiating event)
- Increased 11β-Hydroxysteroid dehydrogenase type 1 activity leading to MASLD progression via lipogenesis-associated endoplasmic reticulum stress (AOP 629, as molecular initiating event)